ESR2 (estrogen receptor 2 (ER beta))
Signalling relations curated in SPIKE. Organism: Homo sapiens.

- Upstream: MYC inhibits (-) ESR2 by transcription regulation. MYC putative target genes [Zeller 2006, PMID 17093053]
- Downstream: ESR2 regulates (effect not stated) OXT by transcription regulation [Beekman 1994, PMID 8076833]
- Interacts with: FOXO3 [PMID 18312651]; CDK8 [PMID 11867769]; MED12 [PMID 11867769]; SMARCE1 [PMID 12145209]; STAT5A (IP) [PMID 11682624, 16189514]; CALM3 (IP) [PMID 16189514]; REXO4 (IP) [PMID 10908561, 16189514]; PELP1 [PMID 12415108]; MED23 [PMID 11867769]; MED7 [PMID 11867769]; MED17 [PMID 11867769]; MED21 [PMID 11867769]; RBM39 [PMID 11704680]; DNTTIP2 [PMID 15047147]; MKNK2 (IP) [PMID 11013076, 16189514]; MED14 [PMID 11867769]; DDX17 [PMID 11250900]; MED20 [PMID 11867769]; CCNC [PMID 11867769]; CALM1 (IP) [PMID 16189514]; NCOA1 [PMID 10809226]; MED6 [PMID 11867769]; DDX54 [PMID 12466272]; NR0B2 (IP) [PMID 16189514]; PRMT2 (Y2H) [PMID 17145710]
- Interacts with: UBE3A [PMID 17962381]; UBC [PMID 17962381]; CALM2 (IP) [PMID 16189514]; DDX5 [PMID 11250900]; YWHAQ [PMID 11266503]; DAP3 [PMID 10903152]; MAD2L1 (IP) [PMID 10706629, 16189514]; MED10 [PMID 11867769]; RBFOX2 [PMID 11875103]; PIAS2 [PMID 11117529]; MED24 [PMID 11867769]; MED16 [PMID 11867769]; ALG1 [PMID 12039952]; PPP5C (Y2H) [PMID 14764652]; MED1 [PMID 11867769]